LeukotrieneC4 (made or released through ALOX5AP+ALOX5+LTC4S)
Organism: Homo sapiens

Receptors in cell-cell communication lists:
1. CYSLTR1 (Cysteinyl leukotriene receptor 1): listed by CellPhoneDB v5; Signaling by Lipoxin/Leukotriene; ligand-receptor
2. CYSLTR2 (Cysteinyl leukotriene receptor 2): listed by CellPhoneDB v5; Signaling by Lipoxin/Leukotriene; ligand-receptor
3. GPR17 (Uracil nucleotide/cysteinyl leukotriene receptor): listed by CellPhoneDB v5; Signaling by Lipoxin/Leukotriene; ligand-receptor